Organism: Streptococcus pyogenes serotype M28 (strain MGAS6180)

Sub-pathway: CoA from (R)-pantothenate
Step 1 of 5: Pantothenate kinase, gene coaA (M28_Spy0917), UniProt Q48TD0, EC 2.7.1.33
  (R)-pantothenate + ATP = (R)-4'-phosphopantothenate + ADP + H(+) [RHEA:16373]
  Location: Cytoplasm
  Evidence for the pathway: by sequence model
Step 4 of 5: Phosphopantetheine adenylyltransferase, gene coaD (M28_Spy1205), UniProt Q48SJ5, EC 2.7.7.3
  (R)-4'-phosphopantetheine + ATP + H(+) = 3'-dephospho-CoA + diphosphate [RHEA:19801]
  Cofactors: Mg(2+)
  Location: Cytoplasm
  Evidence for the pathway: by sequence model
Step 5 of 5: Dephospho-CoA kinase, gene coaE (M28_Spy0397), UniProt Q48UU5, EC 2.7.1.24
  3'-dephospho-CoA + ATP = ADP + CoA + H(+) [RHEA:18245]
  Location: Cytoplasm
  Evidence for the pathway: by sequence model

Pathway: coenzyme A biosynthesis (cofactor biosynthesis) in Streptococcus pyogenes serotype M28 (strain MGAS6180).
